Organism: Homo sapiens

Regulation collected from pathway and interaction resources:
- NFE2L2 (Nuclear factor erythroid 2-related factor 2) inhibits [this gene product] [NRF2ome; PMID 20216230]
- TFF1 (Trefoil factor 1) acts on [this gene product] [CellTalkDB; PMID 15289936]
- Signalling regulators without a cited paper, each activates [this gene product]: CREBBP, ELANE, EP300, IL13, IL4, NFKB1, RELA, SLC26A4, SMAD3, SOX2, TNF [Wang]
- Signalling regulators without a cited paper, each inhibits [this gene product]: MARCKSL1, ZFHX3 [Wang]
- CREB1 (Cyclic AMP-responsive element-binding protein 1) induces transcription of [this gene product] [DoRothEA-A, ExTRI, HTRI, HTRIdb, NTNU.Curated, TRRUST, DoRothEA confidence A; PMID 17646388, 18676374, 22294049, 24487386]
- NFKB1 complex induces transcription of [this gene product] [ExTRI, NTNU.Curated, TRRUST; PMID 19841186, 20818070, 22294049, 24487386]
- NFKB1+NFKB2 complex induces transcription of [this gene product] [ExTRI, NTNU.Curated, TRRUST; PMID 19841186, 20818070, 22294049, 24487386]
- NFKB1+REL complex induces transcription of [this gene product] [ExTRI, NTNU.Curated, TRRUST; PMID 19841186, 20818070, 22294049, 24487386]
- NFKB1+RELA complex induces transcription of [this gene product] [ExTRI, NTNU.Curated, TRRUST; PMID 19841186, 20818070, 22294049, 24487386]
- NFKB1+RELB complex induces transcription of [this gene product] [ExTRI, NTNU.Curated, TRRUST; PMID 19841186, 20818070, 22294049, 24487386]
- NFKB2 complex induces transcription of [this gene product] [ExTRI, NTNU.Curated, TRRUST; PMID 19841186, 20818070, 22294049, 24487386]
- NFKB2+REL complex induces transcription of [this gene product] [ExTRI, NTNU.Curated, TRRUST; PMID 19841186, 20818070, 22294049, 24487386]
- NFKB2+RELA complex induces transcription of [this gene product] [ExTRI, NTNU.Curated, TRRUST; PMID 19841186, 20818070, 22294049, 24487386]
- NFKB2+RELB complex induces transcription of [this gene product] [ExTRI, NTNU.Curated, TRRUST; PMID 19841186, 20818070, 22294049, 24487386]
- REL complex induces transcription of [this gene product] [ExTRI, NTNU.Curated, TRRUST; PMID 19841186, 20818070, 22294049, 24487386]
- RELA complex induces transcription of [this gene product] [ExTRI, NTNU.Curated, TRRUST; PMID 19841186, 20818070, 22294049, 24487386]
- RELA+RELB complex induces transcription of [this gene product] [ExTRI, NTNU.Curated, TRRUST; PMID 19841186, 20818070, 22294049, 24487386]
- RELB complex induces transcription of [this gene product] [ExTRI, NTNU.Curated, TRRUST; PMID 19841186, 20818070, 22294049, 24487386]
- REL+RELA complex induces transcription of [this gene product] [ExTRI, NTNU.Curated, TRRUST; PMID 19841186, 20818070, 22294049, 24487386]
- REL+RELB complex induces transcription of [this gene product] [ExTRI, NTNU.Curated, TRRUST; PMID 19841186, 20818070, 22294049, 24487386]
- SP1 (Transcription factor Sp1) induces transcription of [this gene product] [ExTRI, RegNetwork, TRED, TRRUST, DoRothEA confidence A; PMID 12077147, 14570593, 16773182, 22700966]
- FOSB+JUN complex induces transcription of [this gene product] [ExTRI, NTNU.Curated; PMID 16773182, 19956440]
- FOSB+JUNB complex induces transcription of [this gene product] [ExTRI, NTNU.Curated; PMID 16773182, 19956440]
- FOSB+JUND complex induces transcription of [this gene product] [ExTRI, NTNU.Curated; PMID 16773182, 19956440]
- FOSL1+JUN complex induces transcription of [this gene product] [ExTRI, NTNU.Curated; PMID 16773182, 19956440]
- FOSL1+JUNB complex induces transcription of [this gene product] [ExTRI, NTNU.Curated; PMID 16773182, 19956440]
- FOSL1+JUND complex induces transcription of [this gene product] [ExTRI, NTNU.Curated; PMID 16773182, 19956440]
- FOSL2+JUN complex induces transcription of [this gene product] [ExTRI, NTNU.Curated; PMID 16773182, 19956440]
- FOSL2+JUNB complex induces transcription of [this gene product] [ExTRI, NTNU.Curated; PMID 16773182, 19956440]
- FOSL2+JUND complex induces transcription of [this gene product] [ExTRI, NTNU.Curated; PMID 16773182, 19956440]
- FOS+JUN complex induces transcription of [this gene product] [ExTRI, NTNU.Curated; PMID 16773182, 19956440]
- FOS+JUNB complex induces transcription of [this gene product] [ExTRI, NTNU.Curated; PMID 16773182, 19956440]
- FOS+JUND complex induces transcription of [this gene product] [ExTRI, NTNU.Curated; PMID 16773182, 19956440]
- JUN complex induces transcription of [this gene product] [ExTRI, NTNU.Curated; PMID 16773182, 19956440]
- JUN (Transcription factor Jun) induces transcription of [this gene product] [NTNU.Curated; PMID 16773182, 19956440]
- JUNB complex induces transcription of [this gene product] [ExTRI, NTNU.Curated; PMID 16773182, 19956440]
- JUNB+JUND complex induces transcription of [this gene product] [ExTRI, NTNU.Curated; PMID 16773182, 19956440]
- JUND complex induces transcription of [this gene product] [ExTRI, NTNU.Curated; PMID 16773182, 19956440]
- JUN+JUNB complex induces transcription of [this gene product] [ExTRI, NTNU.Curated; PMID 16773182, 19956440]
- JUN+JUND complex induces transcription of [this gene product] [ExTRI, NTNU.Curated; PMID 16773182, 19956440]
- NR3C1 (Glucocorticoid receptor) represses transcription of [this gene product] [ExTRI, NTNU.Curated; PMID 16239644, 22798432]
- RARA (Retinoic acid receptor alpha) activates (majority of sources) or inhibits [this gene product] [ExTRI, GEREDB, NTNU.Curated, RegNetwork, TRED, TRRUST, DoRothEA confidence A; PMID 11171071, 12042033]
- CTCF (Transcriptional repressor CTCF) represses transcription of [this gene product] [ExTRI, NTNU.Curated, PAZAR, DoRothEA confidence D; PMID 23303185]
- ETS1 (Protein C-ets-1) induces transcription of [this gene product] [ExTRI, HTRI, HTRIdb, NTNU.Curated, DoRothEA confidence D; PMID 18676374]
- GLI1 (Transcription activator GLI1) induces transcription of [this gene product] [ExTRI, NTNU.Curated, TRRUST, DoRothEA confidence D; PMID 20972463]
- GLI2 (Transcription activator GLI2) induces transcription of [this gene product] [ExTRI, NTNU.Curated, TRRUST, DoRothEA confidence D; PMID 20972463]
- HDAC2 (Histone deacetylase 2) represses transcription of [this gene product] [TRRUST; PMID 22798432]
- HES1 (Transcription factor HES-1) induces transcription of [this gene product] [ExTRI, NTNU.Curated; PMID 23860410]
- NFKB1 (Nuclear factor NF-kappa-B p105 subunit) induces transcription of [this gene product] [KEGG, TRRUST, DoRothEA confidence D; PMID 19841186]
- RELA (Transcription factor p65) induces transcription of [this gene product] [ExTRI, NTNU.Curated, TRRUST, DoRothEA confidence D; PMID 19841186]
- SMAD4 (SMAD family member 4) induces transcription of [this gene product] [ExTRI, NTNU.Curated; PMID 14570593]
- SOX2 (Transcription factor SOX-2) induces transcription of [this gene product] [ExTRI, NTNU.Curated, PAZAR, DoRothEA confidence D; PMID 21036460]
- SP3 (Transcription factor Sp3) induces transcription of [this gene product] [ExTRI, NTNU.Curated, RegNetwork, TRED, DoRothEA confidence D; PMID 14570593]
- ZFHX3 (Zinc finger homeobox protein 3) represses transcription of [this gene product] [DoRothEA-A, ExTRI, HTRI, HTRIdb, TRRUST, DoRothEA confidence A; PMID 17330845]
- Transcription factors without a cited paper, each regulates transcription of [this gene product]: FOS [KEGG, PAZAR, DoRothEA confidence D]; HIF1A [TFe, DoRothEA confidence A]
- hsa-miR-34b;hsa-miR-34b* targets the mRNA of [this gene product] [miRTarBase; PMID 32939938]
- hsa-miR-34c-5p targets the mRNA of [this gene product] [miRTarBase; PMID 32939938]
- Binding partners, no direction known: CEBPB [KEGG]

Intercellular roles and location: ecm, extracellular, intracellular, receptor, secreted

Target: MUC5AC
Identifier: P98088
Protein name: Mucin-5AC